Kinetic measurements of one enzymatic reaction
Streptomyces clavuligerus: deacetoxycephalosporin-C synthase (EC 1.14.20.1), cefE (P18548). Source: The Kinetic Properties of Various R258 Mutants of Deacetoxycephalosporin C Synthase (PMID 12631288).
  - forward direction
  values for mutant R258K, pH 7.5, 22.0 °C: Km(Ampicillin) 0.015 M, kcat(Ampicillin) 0.013 s^-1, kcat/Km(Ampicillin) 0.9 M^-1 s^-1
  values for mutant R258H, pH 7.5, 22.0 °C: Km(Ampicillin) 0.0041 M, kcat(Ampicillin) 0.0053 s^-1, kcat/Km(Ampicillin) 1.3 M^-1 s^-1
  values for mutant R258Q, pH 7.5, 22.0 °C: Km(Ampicillin) 0.0033 M, kcat(Ampicillin) 0.014 s^-1, kcat/Km(Ampicillin) 4.2 M^-1 s^-1
  values for mutant R258A, pH 7.5, 22.0 °C: Km(Ampicillin) 0.0045 M, kcat(Ampicillin) 0.011 s^-1, kcat/Km(Ampicillin) 2.4 M^-1 s^-1
  values for mutant R258L, pH 7.5, 22.0 °C: Km(Ampicillin) 0.0013 M, kcat(Ampicillin) 0.0086 s^-1, kcat/Km(Ampicillin) 6.6 M^-1 s^-1
  values for mutant R258F, pH 7.5, 22.0 °C: Km(Ampicillin) 0.00079 M, kcat(Ampicillin) 0.011 s^-1, kcat/Km(Ampicillin) 14 M^-1 s^-1

Reaction: O2 + 4-Methyl-2-oxopentanoate + Ampicillin <-> H2O + CO2 + Cephalexin + Isovaleric acid (SABIO-RK)